# nonribosomal peptide synthetase protein VioG
KEGG ortholog K16101
Symbol: vioG

Pathways
  Nonribosomal peptide structures (map01054)

Functional classification
  KEGG Orthology (KO) > Brite Hierarchies > Protein families: metabolism > Polyketide biosynthesis proteins
  Polyketide biosynthesis proteins > Nonribosomal peptide synthetase (NRPS) > Linear NRPS > Viomycin synthetase

References
  Thomas MG et al. Deciphering tuberactinomycin biosynthesis: isolation, sequencing, and annotation of the viomycin biosynthetic gene cluster. Antimicrob Agents Chemother 47:2823-30 (2003) doi:10.1128/AAC.47.9.2823-2830.2003
